# Chemotaxis protein methyltransferase (cheR, PA0175)

Organism: Pseudomonas aeruginosa PAO1
General function: Involved in S-adenosylmethionine-dependent methyltransferase activity
Specific function: Methylation of the membrane-bound methyl-accepting chemotaxis proteins (MCP) to form gamma-glutamyl methyl ester residues in MCP

## Reactions
S-Adenosylmethionine + Protein glutamate <=> S-Adenosylhomocysteine + Protein glutamate methyl ester
a [protein]-α-L-glutamate + S-adenosyl-L-methionine => a [protein]-L-glutamate-O5-methyl-ester + S-adenosyl-L-homocysteine
a [protein]-α-L-glutamate + S-adenosyl-L-methionine => a [protein]-L-glutamate- O5-methyl-ester + S-adenosyl-L-homocysteine

## Metabolites
S-Adenosylhomocysteine

## Gene Ontology
Function: catalytic activity; methyltransferase activity; S-adenosylmethionine-dependent methyltransferase activity; transferase activity; transferase activity, transferring one-carbon groups